Relations of Homo sapiens SLC4A11 in HumanCyc, through Pathway Commons
Pathway Commons derived these pairs by rule from the database's reactions. Any PMIDs belong to those reactions, and may not test the pair.

SLC4A11 catalyses a step that follows the step catalysed by ATP1A1; ATP1A2; ATP1A3; ATP1A4; ATP1B1; ATP1B2; ATP1B3; FXYD2; NKAIN1; NKAIN2; NKAIN3; NKAIN4; SLC24A2; SLC24A3; SLC24A4; SLC24A5; SLC8A1; SLC8A2.
SLC4A11 catalyses a step that precedes the step catalysed by ATP1A1; ATP1A2; ATP1A3; ATP1A4; ATP1B1; ATP1B2; ATP1B3; FXYD2; NKAIN1; NKAIN2; NKAIN3; NKAIN4; SLC24A2; SLC24A3; SLC24A4; SLC24A5; SLC8A1; SLC8A2.
SLC4A11 controls transport of the chemical boric acid; sodium(1+).